A KEGG ortholog group

## Pathways
* Yersinia infection (map05135)

## Networks
* Yersinia (nt06183)
* Yersinia YopT to ITGA/B-RhoGEF-RhoA signaling pathway (N01098)
* Yersinia YopT to ITGA/B-RHOG-RAC signaling pathway (N01101)

## Functional classification
* KEGG Orthology (KO) > Brite Hierarchies > Protein families: metabolism > Peptidases and inhibitors
* Peptidases and inhibitors > Cysteine peptidases > Family C58

This ortholog is YopT peptidase.
KEGG ortholog K08599
Symbol: yopT
EC: 3.4.22.-

## References
* Shao F et al. A Yersinia effector and a Pseudomonas avirulence protein define a family of cysteine proteases functioning in bacterial pathogenesis. Cell 109:575-88 (2002) doi:10.1016/S0092-8674(02)00766-3
